Caption: The analysis for enrichment pathway between Diet II vs I groups. A: Glycolysis/Gluconeogenesis; B: Fatty acid degradation; C: Steroid biosynthesis; D: Tryptophan metabolism; E: β-alanine metabolism; F: Pyruvate metabolism; G: Retinol metabolism in animals; H: Biosynthesis of unsaturated fatty acids; I: PPAR signaling pathway; J: Peroxisome; K: Vitamin digestion and absorption. The proteins in green were down-regulated, proteins in red were up-regulated and in yellow some proteins were up-regulated and some were down-regulated.
Paper: The proteomic data of liver in mice with hyperlipidemia. Pingping Song, et al. Data Brief. 2021 Jun;36:107050. PMC8113717, F4a
Pathway figure: Proteomic data of liver in mice with hyperlipidemia
